Serotonin receptors

Organism: Homo sapiens
Source: Reactome R-HSA-390666

Parent pathway: Amine ligand-binding receptors

Serotonin (5-HT) is a monoamine neurotransmitter that plays an important role as a modulator of anger, aggression, body temperature, mood, sleep, sexuality, appetite, metabolism, as well as stimulating vomiting. Several classes of drugs target the 5-HT system including some antidepressants, antipsychotics, anxiolytics, antiemetics and antimigraine drugs. The activity of 5-HT is modulated by 5-HT receptors, made up of seven families (5-HT1-7). All but 5-HT3 (ligand-gated ion channel) are GPCRs and these receptors bind different G proteins resulting in differing outcomes (Hoyer D et al, 1994; Kitson SL, 2007).
Evidence (PubMed): 17897004, 7938165

Steps (the source gives no order):

(1) HTR1A binds HTR1A agonists
The serotonin 1A receptor (HTR1A), encoded by the HTR1A gene, binds the neurotransmitter serotonin (5-hydroxytryptamine, 5HT). It is a G protein-coupled receptor (GPCR), coupled to the Gi protein, that mediates inhibitory neurotransmission. HTR1A is the most widespread of all the HTR1 receptors, mainly throughout the central nervous system. Dysfunctions associated with abnormal HTR1A neurotransmission are linked to several psychiatric disorders, including anxiety, depression, and movement disorders.
HTR1A is seen to be a promising target for HTR1A agonist drugs to alleviate anxiety and depression in schizophrenia (Newman-Tancredi et al. 1998). The prototype HTR1A agonist drug buspirone was originally developed as an antipsychotic drug for the treatment of schizophrenia. It was found to be ineffective for the treatment of schizophrenia but clinically it showed significant anxiolytic actions (Jann 1988).
Reaction: HTR1A [plasma membrane] + HTR1A agonists [extracellular region] -> HTR1A:HTR1A agonists [plasma membrane]
Where:
  HTR1A agonists = any of apomorphine, ORG-5222, Lu AA21004, dironyl, GR-85548A, aripiprazole, CB-154, LY-170053, buspirone, CP-88059, pergolide, cabergoline, HF-1854, BIMT-17, VML-251, 311C90, vilazodone, ZM-204636, MK-462, UK 116044, GR-43175C, lisuride, flesinoxan
  apomorphine = apomorphine [Guide to Pharmacology:33]
  ORG-5222 = asenapine [Guide to Pharmacology:22]
  Lu AA21004 = vortioxetine [Guide to Pharmacology:7351]
  dironyl = terguride [Guide to Pharmacology:56]
  GR-85548A = naratriptan [Guide to Pharmacology:45]
  aripiprazole = aripiprazole [Guide to Pharmacology:34]
  CB-154 = bromocriptine [Guide to Pharmacology:35]
  LY-170053 = olanzapine [Guide to Pharmacology:47]
  buspirone = buspirone [Guide to Pharmacology:36]
  CP-88059 = ziprasidone [Guide to Pharmacology:59]
  pergolide = pergolide [Guide to Pharmacology:48]
  cabergoline = cabergoline [Guide to Pharmacology:37]
  HF-1854 = clozapine [Guide to Pharmacology:38]
  BIMT-17 = flibanserin [Guide to Pharmacology:8182]
  VML-251 = frovatriptan [Guide to Pharmacology:7191]
  311C90 = zolmitriptan [Guide to Pharmacology:60]
  vilazodone = vilazodone [Guide to Pharmacology:7427]
  ZM-204636 = quetiapine [Guide to Pharmacology:50]
  MK-462 = rizatriptan [Guide to Pharmacology:51]
  UK 116044 = eletriptan [Guide to Pharmacology:40]
  GR-43175C = sumatriptan [Guide to Pharmacology:54]
  lisuride = lisuride [Guide to Pharmacology:43]
  flesinoxan = flesinoxan [Guide to Pharmacology:1]
  HTR1A:HTR1A agonists = complex of HTR1A, HTR1A agonists
Evidence (PubMed): 1386736, 9550290, 15341484, 3041384, 12177684, 9205951, 9986723, 8935801, 19499624, 9732398, 9760039, 12784105, 21486038, 10193663, 12388666

(2) 5-HT2 receptor can bind serotonin
The 5-HT-2 receptors mediate many of the central and peripheral physiologic functions of serotonin. There are three subtypes; 2A (Stam NJ et al, 1992), 2B (Kursar JD et al, 1994; Schmuck K et al, 1994) and 2C (Stam NJ et al, 1994). The actions of these receptors are mediated by coupling with the G protein alpha-q/11 subtype which activates phospholipase C, increasing cellular levels of inositol trisphosphate (IP3) and diacylglycerol (DAG) (Lucaites VL et al, 1996).
Reaction: 5HT [extracellular region] + HTR2A-C [plasma membrane] -> HTR2A-C:5HT [plasma membrane]
Where:
  5HT = serotonin(1+)
  HTR2A-C = any of HTR2A, HTR2B, HTR2C
  HTR2A-C:5HT = complex of 5HT, HTR2A-C
Evidence (PubMed): 8809227, 1330647, 7895773, 8143856, 8078486
Leads on, in another pathway, to: Liganded Gq-activating GPCRs bind inactive heterotrimeric Gq (in G alpha (q) signalling events)

(3) HTR1 and 5A receptors can bind serotonin
5-hydroxytryptamine receptors (HTRs), once bound to serotonin (5HT), act on the CNS where they induce neuronal and presynaptic inhibition and behavioural effects. In humans, there are five subtypes of the HTR1 receptor, designated 1A-1F (there is no 1C type) (Stam et al. 1992, Hamblin et al. 1992, Weinshank et al. 1992, Zgombick et al. 1992, Adham et al. 1993). HTR1A is described in a separate reaction. HTR5A is expressed in human brain (Rees S et al, 1994) and has an inhibitory effect like HTR1s. Both these subtypes mediate their actions by coupling with the G protein alpha-i/o subtype (Lin et al. 2002, Francken et al. 1998), inhibiting adenylate cyclase activity and thereby decreasing cellular cAMP levels.
Reaction: HTR1B,D,E,F,HTR5A [plasma membrane] + 5HT [extracellular region] -> HTR1B,D,E,F,HTR5A:5HT [plasma membrane]
Where:
  HTR1B,D,E,F,HTR5A = any of HTR1B, HTR1D, HTR1E, HTR1F, HTR5A
  HTR1B,D,E,F,HTR5A:5HT = complex of HTR1B,D,E,F,HTR5A, 5HT
Evidence (PubMed): 1330647, 1565658, 1315531, 8380639, 12145108, 1513320, 9865521
Follows, from another pathway: Release of docked serotonin loaded synaptic vesicle (in Serotonin Neurotransmitter Release Cycle)
Leads on, in another pathway, to: Liganded Gi-activating GPCRs bind inactive heterotrimeric G-protein Gi (in G alpha (i) signalling events)

(4) HTR1A binds HTR1A antagonists
The serotonin 1A receptor (HTR1A), encoded by the HTR1A gene, binds the neurotransmitter serotonin (5-hydroxytryptamine, 5HT). It is a G protein-coupled receptor (GPCR), coupled to the Gi protein, that mediates inhibitory neurotransmission. HTR1A is the most widespread of all the HTR1 receptors, mainly throughout the central nervous system. Dysfunctions associated with abnormal HTR1A neurotransmission are linked to several psychiatric disorders, including anxiety, depression, and movement disorders.
Reaction: HTR1A antagonists [extracellular region] + HTR1A [plasma membrane] -> HTR1A:HTR1A Antagonist drugs [plasma membrane]
Where:
  HTR1A antagonists = any of R41 468, R-6238, pindolol, BC-105, R-64766, sertindol, TP-21, corynine, zotepine, NC-123, chlorpromazine, R-6218, R-1625, HP-873
  R41 468 = ketanserin [Guide to Pharmacology:88]
  R-6238 = pimozide [Guide to Pharmacology:90]
  pindolol = pindolol [Guide to Pharmacology:91]
  BC-105 = pizotifen [Guide to Pharmacology:93]
  R-64766 = risperidone [Guide to Pharmacology:96]
  sertindol = sertindole [Guide to Pharmacology:98]
  TP-21 = thioridazine [Guide to Pharmacology:100]
  corynine = yohimbine [Guide to Pharmacology:102]
  zotepine = zotepine [Guide to Pharmacology:103]
  NC-123 = mesoridazine [Guide to Pharmacology:7227]
  chlorpromazine = chlorpromazine [Guide to Pharmacology:83]
  R-6218 = fluspirilene [Guide to Pharmacology:85]
  R-1625 = haloperidol [Guide to Pharmacology:86]
  HP-873 = iloperidone [Guide to Pharmacology:87]
  HTR1A:HTR1A Antagonist drugs = complex of HTR1A antagonists, HTR1A
Evidence (PubMed): 15689356, 10611634, 10715164, 1386736, 9550290, 16330560, 9067310, 9205951, 8935801, 12527336, 9851589, 20518729, 15887956, 11512051, 9048968, 9732398, 15357957, 9760039, 11714892, 11454652, 9495870, 15628665, 11750183, 9336327

(5) 5-HT4, 6 and 7 receptors can bind serotonin
The 5-HT4 receptor (Van den Wyngaert I et al, 1997) is located in the alimentary tract, bladder, heart and adrenal gland as well as the central nervous system (CNS). It modulates the release of various neurotransmitters. Multiple transcripts encode proteins with distinct C-terminal sequences, but the full-length nature of some transcript variants has not been determined (Blondel O et al, 1998). The 5-HT6 receptor (Kohen R et al, 1996) is primarily expressed in the brain and is involved in glutamatergic and cholinergic neuronal activity. The 5-HT7 receptor (Stam NJ et al, 1997) plays a role in vasculature smooth muscle relaxation and in the GI tract. It is involved in thermoregulation, circadian rhythm, learning and memory, and sleep.
All these receptor types mediate their actions by coupling to the G protein alpha-s subtype, which increases cellular cAMP levels (Baker LP et al, 1998; Zhang JY et al, 2003).
Reaction: HTR4,6,7 [plasma membrane] + 5HT [extracellular region] -> HTR4,6,7:5HT [plasma membrane]
Where:
  HTR4,6,7 = any of HTR4, HTR6, HTR7
  HTR4,6,7:5HT = complex of HTR4,6,7, 5HT
Evidence (PubMed): 9349523, 9651336, 8522988, 9303561, 9603189, 12860470
Leads on, in another pathway, to: ADORA2B:Ade-Rib binds heterometric G-protein Gs (in ADORA2B mediated anti-inflammatory cytokines production); Liganded Gs-activating GPCRs bind inactive heterotrimeric Gs (in G alpha (s) signalling events)

(6) HTR1A binds 5HT
5-hydroxytryptamine receptors 1A (HTR1A), once bound to their physiological ligand serotonin (5HT), act on the CNS where they induce neuronal and presynaptic inhibition and behavioural effects (Stam et al. 1992). HTR1A mediates its actions by coupling with the G protein alpha-i/o subtype (Lin et al. 2002, Francken et al. 1998), inhibiting adenylate cyclase activity and thereby decreasing cellular cAMP levels.
Reaction: HTR1A [plasma membrane] + 5HT [extracellular region] -> HTR1A:5HT [plasma membrane]
Where:
  HTR1A:5HT = complex of HTR1A, 5HT
Evidence (PubMed): 1330647, 12145108, 9865521
Follows, from another pathway: Release of docked serotonin loaded synaptic vesicle (in Serotonin Neurotransmitter Release Cycle)

Genes (12): HTR1A, HTR1B, HTR1D, HTR1E, HTR1F, HTR2A, HTR2B, HTR2C, HTR4, HTR5A, HTR6, HTR7